# Bphy_4590 - Burkholderia

Organism: Burkholderia
Source: RegPrecise 3
Regulator type: Transcription factor
Regulation mode: repressor
Genomes: Burkholderia vietnamiensis G4 (4 genes); Burkholderia cepacia AMMD (4 genes); Burkholderia phymatum STM815 (4 genes); Burkholderia sp. 383 (4 genes); Burkholderia glumae BGR1 (4 genes)
Most common sites: AAATGTAAGCGATTACATTG, CAATGTAATCGCTTACATTT, AAATGTAAGCGGTTACATTC, GAATGTAACCGCTTACATTT, AGATGTAAGCGCTAACATTA, CCGTGTTAGCGCTTACATTT

Regulated gene orthologs, most conserved first:
- Bphy_4591 (Predicted sugar kinase): 5 of 5 genomes (Bcep1808_1423, Bamb_1343, Bphy_4591, Bcep18194_C7623, bglu_2g08900)
- Bphy_4592 (Predicted sugar transporter): 5 of 5 genomes (Bcep1808_1424, Bamb_1344, Bphy_4592, Bcep18194_C7622, bglu_2g08890)
- COG0329 (predited dihydrodipicolinate synthase/N-acetylneuraminate lyase family protein): 5 of 5 genomes (Bcep1808_1425, Bamb_1345, Bphy_4593, Bcep18194_C7621, bglu_2g08880)
- Bphy_4590 (Predicted transcriptional regulator, LacI family): 5 of 5 genomes (Bcep1808_1422, Bamb_1342, Bphy_4590, Bcep18194_C7624, bglu_2g08870)

Biological process: Sugar utilization
Regulator family: LacI
